ASAH1-NR5A1-SAPD complex
Homo sapiens, CORUM

ASAH1 and its coactivator protein SAP-D are expressed in the nuclear envelope and nucleoplasmic fractions. Endogenous ASAH1 and SAP-D coimmunoprecipitate with SF-1. The saponsin precursor is proteolytically processed to generate four main cleavage products including saposins A, B, C, and D. As no UniProtId is given for SAP-D, the ID of prosaposin is used.

Synonyms: Acid ceramidase-SF1-SAPD complex
Functions: transcription coactivator activity; nuclear receptor activity
Cell line: H295R cells
Purification: coimmunoprecipitation
Reference: PMID 22927646

Subunits (3):
- ASAH1 (N-acylsphingosine amidohydrolase 1): Acid ceramidase
- NR5A1 (nuclear receptor subfamily 5 group A member 1): Steroidogenic factor 1
- PSAP (prosaposin): Prosaposin
